Phospholipid metabolism in Caenorhabditis briggsae

Class: Lipid metabolism

Member: Membrane-bound acylglycerophosphatidylinositol O-acyltransferase mboa-7, gene mboa-7, UniProt A8WXS4, EC 2.3.1.-, 2.3.1.n4
  a 1-acyl-sn-glycero-3-phospho-(1D-myo-inositol) + an acyl-CoA = a 1,2-diacyl-sn-glycero-3-phospho-(1D-myo-inositol) + CoA [RHEA:33195]
  a fatty acyl-[ACP] + a 1-acyl-sn-glycero-3-phosphate = a 1,2-diacyl-sn-glycero-3-phosphate + holo-[ACP] [RHEA:42296]
  Location: Membrane; Multi-pass membrane protein
  Function: Acyltransferase which mediates the conversion of lysophosphatidylinositol (1-acylglycerophosphatidylinositol or LPI) into phosphatidylinositol (1,2-diacyl-sn-glycero-3-phosphoinositol or PI) (LPIAT activity). Prefers arachidonoyl-CoA or eicosapentaenoic acid (EPA) as the acyl donor. Prefers sn-2-LPI rather than sn-1-LPI as the acyl acceptor. Lysophospholipid acyltransferases (LPLATs) catalyze the reacylation step of the phospholipid remodeling pathway also known as the Lands cycle (By similarity).
  Evidence for the pathway: by similarity
